Muscle contraction enabled by col22a1 Drer
Organism: Danio rerio
Type: Gene Ontology causal activity model

Activities in causal order:
1. activity of col22a1 [PMID 35278627]
   is causally upstream of or within step 2 (muscle contraction) [PMID 35278627]
2. muscle contraction
   occurs in: muscle tendon junction [PMID 35278627]

Gene products: col22a1